gmhA, D-sedoheptulose 7-phosphate isomerase (Escherichia coli K-12)
============================================================

Lipid-related gene in the LIPID MAPS Proteome Database (LMP007544). Gene ID 949134. UniProt P63224.

Synonyms: ECK0223; JW0212; isn; lpcA; tfrA; yafI
Summary: Sedoheptulose 7-phosphate isomerase catalyzes the first committed step in the biosynthesis of a core component of lipopolysaccharide, the isomerization of D-sedoheptulose 7-phosphate to D-glycero-D-manno-heptose 7-phosphate. [More information is available at EcoCyc: G6106].
Catalytic Activity: D-sedoheptulose 7-phosphate = D-glycero-D- manno-heptose 7-phosphate. {ECO:0000269 PubMed:18056714}.
Cofactor: Name=Zn(2+); Xref=ChEBI:CHEBI:29105; Evidence={ECO:0000250}; Note=Binds 1 zinc ion per subunit. {ECO:0000250};
Function: Catalyzes the isomerization of sedoheptulose 7-phosphate in D-glycero-D-manno-heptose 7-phosphate. {ECO:0000269 PubMed:11751812, ECO:0000269 PubMed:18056714}.
Pathway: Bacterial outer membrane biogenesis; LPS core biosynthesis.
Pathway: Carbohydrate biosynthesis; D-glycero-D-manno-heptose 7- phosphate biosynthesis; D-glycero-alpha-D-manno-heptose 7- phosphate and D-glycero-beta-D-manno-heptose 7-phosphate from sedoheptulose 7-phosphate: step 1/1.
Similarity: Belongs to the SIS family. GmhA subfamily. {ECO:0000305}.
Similarity: Contains 1 SIS domain. {ECO:0000305}.
Subcellular Location: Cytoplasm.
Subunit: Homotetramer. {ECO:0000269 PubMed:18056714}.
KEGG pathways: ADP-L-glycero-D-manno-heptose biosynthesis; Lipopolysaccharide biosynthesis; Metabolic pathways
BioCyc pathways: ADP-L-glycero-beta-D-manno-heptose biosynthesis
GO function: D-sedoheptulose 7-phosphate isomerase activity (IDA); carbohydrate binding (IEA); zinc ion binding (IEA)
GO process: D-glycero-D-manno-heptose 7-phosphate biosynthetic process (IEA); lipopolysaccharide core region biosynthetic process (IMP)
GO component: cytoplasm (ISS)
Domains: Phosphoheptose_Isoase; Sugar isomerase (SIS)